Reaction: CO2 + Octadecanoyl-ACP (n-C18:0ACP) + 2 NADP(+) + acyl carrier protein + H2O = palmitoyl-[acyl-carrier protein] + carboxyacetyl-[acyl-carrier protein] + 2 NADPH
Not balanced or not checked.

The same reaction in each source database:
- BiGG: Acyl carrier protein + CO2 CO2 + H2O H2O + 2 Nicotinamide adenine dinucleotide phosphate + Octadecanoyl-ACP (n-C18:0ACP) = 3 H+ + Malonyl-[acyl-carrier protein] + 2 Nicotinamide adenine dinucleotide phosphate - reduced + Palmitoyl-ACP (n-C16:0ACP)

Names: Fatty acyl ACP synthase n C180ACP mitochondrial; Fatty acid biosynthesis (n-C18:0)

Source identifiers: BiGG FAS180ACPm, BiGG FASC180ACP
MetaNetX MNXR99404
